8-oxoguanine aminohydrolase
KEGG reaction R09876

## Equation
8-Oxoguanine + H2O <=> Urate + Ammonia

## Compounds
* H2O (C00001, H2O)
* Ammonia (C00014, NH3)
* Urate (C00366, C5H4N4O3)
* 8-Oxoguanine (C20155, C5H5N5O2)

## Substrate-product pairs
* Urate / 8-Oxoguanine (RC00204)

## Enzymes
* 8-oxoguanine deaminase (EC 3.5.4.32)

## Cross-references
* RHEA: 32070
